Caption: Carbohydrate metabolism, nutrient transport and photoreceptors in Mychonastes homosphaera. The metabolites are shown in black, and the enzymes are shown in yellow. G3P: glyceraldehyde 3-phosphate, MA: malic acid, OAA: oxaloacetate, PEP: phosphoenolpyruvate, 3-PGA: 3-phosphoglycerate, Pyr: pyruvate, RuBP: ribulose-1,5-bisphosphate, BCT: bicarbonate transporter, CA: carbonic anhydrase, MDH: malate dehydrogenase, ME: malic enzyme, PC: pyruvate carboxylase, PEPC: phosphoenolpyruvate carboxylase, PPDK: pyruvate, phosphate dikinase, RuBisCO: ribulose-1,5-bisphosphate carboxylase oxygenase, PHO: phototropins, CRY: cryptochromes, PHY: phytochrome. In nutrient transport, a solid line or circle indicates that the gene has been identified, and a dashed circle indicates that the gene may be present. Metabolic pathway reconstruction was performed based on the KEGG database
Paper: Genome analyses provide insights into the evolution and adaptation of the eukaryotic Picophytoplankton Mychonastes homosphaera. Changqing Liu, et al. BMC Genomics. 2020;21:477. PMC7354681, F10
Pathway figure: Carbohydrate metabolism, nutrient transport and photoreceptors in Mychonastes homosphaera
